L-carnitine degradation I

Organism: Pseudomonas aeruginosa PAO1
Source: PAMDB

Proteins:
Fatty acid oxidation complex subunit alpha (fadB, PA3014)

Metabolites:
Coenzyme A; Water; Adenosine monophosphate; Adenosine triphosphate; L-Carnitine